ACTA1: innate immunity interactions
Curated in InnateDB. Organism: Homo sapiens.

- FSCN1 interacts with ACTA1 (physical association; FSCN1 dna). cosedimentation in solution, PMID 8999969
- ISG15 physically interacts with ACTA1 (physical interaction). coimmunoprecipitation, epithelial cell, cervical cancer cell line, PMID 16009940